Pathway figure: The anaerobic ring contraction step in relation to the structure of adenosylcobalamin
Paper: Characterization of the Enzyme CbiH60 Involved in Anaerobic Ring Contraction of the Cobalamin (Vitamin B12) Biosynthetic Pathway. Simon J. Moore, et al. J Biol Chem. 2013 Jan 4;288(1):297-305. PMC3537027, F1

Caption: The anaerobic ring contraction step in relation to the structure of adenosylcobalamin. The ring contraction step is mediated by CbiH60 in B. megaterium. The pathway is thought to involve either the transformation of cobalt-precorrin-3 into cobalt-precorrin-4 or the oxidized versions of these intermediates (cobalt factor III and cobalt factor IV). The numbering system used for the corrin ring is shown with adenosylcobalamin.
